Glycan: (GlcNAc)1 (Man)8 (Asn)1
KEGG glycan G11036

Properties:
* Mass: 1500.3 (Asn)
* Composition: (GlcNAc)1 (Man)8 (Asn)1

Cross-references:
* CCSD
* GlyTouCan: G86419OL
* JCGGDB: JCGG-STR001015
